MNXR198463: reaction in the MetaNetX namespace

Reaction: N-[(3R)-8-[(2E)-but-2-enoyl]-6-(5,6-dihydropyridin-2-yl)-2-oxo-4,8-dihydro-3H-1,5-oxathiocin-3-yl]acetamide (MNXM1372347) + a reduced two electron carrier (MNXM36) + H2O (WATER) = N-[(3R)-6-(5,6-dihydropyridin-2-yl)-7-hydroxy-8-[(2E)-1-hydroxybut-2-en-1-yl]-2-oxo-1,5-oxathiocan-3-yl]acetamide (MNXM818435) + Acceptor (MNXM8975)
Not balanced or not checked.

The same reaction in each source database:
- MetaCyc RXN-18630: N-[(3R)-6-(5,6-dihydropyridin-2-yl)-7-hydroxy-8-[(2E)-1-hydroxybut-2-en-1-yl]-2-oxo-1,5-oxathiocan-3-yl]acetamide + an oxidized electron carrier => N-[(3R)-8-[(2E)-but-2-enoyl]-6-(5,6-dihydropyridin-2-yl)-2-oxo-4,8-dihydro-3H-1,5-oxathiocin-3-yl]acetamide + H2O + a reduced two electron carrier
